Fibrinopeptide-A (cpd27070) in ModelSEED biochemistry

Synonyms: a fibrinopeptide A

MetaCyc Fibrinopeptide-A

Formed in:
- Fibrinogen <=> Fibrin + Fibrinopeptide-A + Fibrinopeptide-B (rxn18098, EC 3.4.21.5)
- H2O + Fibrinogen <=> Fibrinopeptide-A + Fibrinopeptide-B (rxn18100, EC 3.4.21.55)
- Fibrinogen <=> Fibrinopeptide-A (rxn18106, EC 3.4.21.74)
- 2 H2O + Fibrinogen <=> Fibrin + Fibrinopeptide-A + Fibrinopeptide-B (rxn42665, EC 3.4.21.5)
- H2O + Fibrinogen <=> Fibrinopeptide-A (rxn46083, EC 3.4.21.74)